CDH10: pathway-derived functional interactions
Reactome functional interaction network. Organism: Homo sapiens.

- CDH10 is acted on by [catalysis, same complex, shared input] CTNNB1.
- CDH10 is functionally linked, without direction, to [same complex, shared input] ACTA1, ACTA2, ACTB, ACTBL2, ACTC1, ACTG1, ACTG2, CTNNA1, CTNNA2, CTNND1, JUP.
- CDH10 is functionally linked, without direction, to [same complex] CTNNA3, CTNNAL1.
- CDH10 is functionally linked, without direction, to [shared input] CDH1, CDH11, CDH12, CDH13, CDH15, CDH16, CDH17, CDH18, CDH19, CDH20, CDH22, CDH23, CDH24, CDH3, CDH4, CDH5, CDH6, CDH7, CDH8, CDH9, CDHR1, CDHR2, CELSR1, CELSR2, CELSR3, DCHS1, FAT1, FAT2, PCDH1, PCDH10, PCDH11X, PCDH11Y, PCDH12, PCDH15, PCDH20, PCDH7, PCDH8, PCDH9, PCDHA1, PCDHA10, PCDHA11, PCDHA12, PCDHA13, PCDHA2, PCDHA3, PCDHA4, PCDHA5, PCDHA6, PCDHA7, PCDHA8, PCDHA9, PCDHAC1, PCDHAC2, PCDHB1, PCDHB10, PCDHB11, PCDHB12, PCDHB13, PCDHB14, PCDHB15, PCDHB16, PCDHB2, PCDHB3, PCDHB4, PCDHB5, PCDHB6, PCDHB7, PCDHB8, PCDHGA1, PCDHGA10, PCDHGA11, PCDHGA12, PCDHGA2, PCDHGA3, PCDHGA5, PCDHGA6, PCDHGA7, PCDHGA8, PCDHGB1, PCDHGB2, PCDHGB4, PCDHGB6, PCDHGB7, PCDHGC3, PCDHGC4, PCDHGC5.